Text mining of the figure suggests these Homo sapiens genes: BRAF, KSR1, ARAF

Caption: Schematic model illustrating MAPK signaling mechanisms in BRAF Class II & III mutant exarafenib-resistant cells under different treatment conditions. Column 1 (Pretreatment baseline/drug-free): Resistant cells exhibit high MAPK signaling through conventional oncogenic-BRAF-dependent pathway. Column 2 (Exarafenib treatment): Resistant cells maintain sustained MAPK activation through an alternative ARAF-dependent pathway. RTK activation enhances RAS-GTP loading, which facilitates formation of an ARAF–KSR1 complex stabilized by exarafenib. This emergent complex provides a bypass route for pathway reactivation under drug pressure. Column 3 (Exarafenib + MEKi combination): Combination therapy with MEK inhibitor (MEKi) effectively suppresses the reactivated MAPK pathway by targeting downstream signaling, resulting in improved pathway suppression. Black arrows indicate active signaling pathways; gray arrows indicate suppressed pathways. Exa, exarafenib
Paper: Targeting BRAF Class II and III Mutations in NSCLC with the pan-RAF inhibitor Exarafenib Reveals ARAF-KSR1-Mediated Resistance and Rational Combination Strategies. Tadashi Manabe, et al. Res Sq. 2025 Oct 09;17(NA). PMC12632730, F8
Pathway figure: Adaptive resistance mechanism involving RAS-ARAF-KSR1 signaling axis in BRAF-mutant NSCLC
